diauxic (BOUNDS) (SBML model, repository matthiaskoenig/sbmlutils)

Annotated as: GO:0006007

Diauxic Growth Model
Model version: 13
BOUNDS submodel
Submodel for dynamically calculating the flux bounds. The dynamically changing flux bounds are the input to the FBA model.
Description
Dynamic Flux Balance Analysis of Diauxic Growth in Escherichia coli
The key variables in the mathematical model of the metabolic network are the glucose concentration (Glcxt), the acetate concentration (Ac), the biomass concentration (X), and the oxygen concentration (O2) in the gas phase.
This file has been produced by Matthias Koenig.
Copyright © 2017 Matthias Koenig
Redistribution and use of any part of this model, with or without modification, are permitted provided that the following conditions are met:
Redistributions of this SBML file must retain the above copyright notice, this list of conditions and the following disclaimer.
Redistributions in a different form must reproduce the above copyright notice, this list of conditions and the following disclaimer in the documentation and/or other materials provided with the distribution.

Compartments: bioreactor (size 1)

Species
- acetate: symbol Ac; initial 1; CHEBI:15366; KEGG C00033
- glucose: symbol Glcxt; initial 1; CHEBI:4167; KEGG C00031
- oxygen: symbol O2; initial 1; CHEBI:15379; KEGG C00007
- biomass: symbol X; initial 1

Rules and equations
- lb_kin_EX_Glcxt = (-Vmax_EX_Glcxt) * Glcxt / (Km_EX_Glcxt + Glcxt)
- lb_kin_EX_O2 = -Vmax_EX_O2
- lb_EX_Ac = max(lb_fba_EX_Ac, (-Ac) / X / 1 * bioreactor / dt)
- lb_EX_X = max(lb_fba_EX_X, (-X) / X / 1 * bioreactor / dt)
- lb_EX_Glcxt = max(lb_kin_EX_Glcxt, (-Glcxt) / X / 1 * bioreactor / dt)
- lb_EX_O2 = max(lb_kin_EX_O2, (-O2) / X / 1 * bioreactor / dt)

Functions
- max(x, y) = {x if x > y; otherwise y}
- min(x, y) = {x if x < y; otherwise y}

Parameters
dt = 0.1 hour; ub_EX_Ac = 1000 10^-3 mole 3600*second^-1; ub_EX_Glcxt = 1000 10^-3 mole 3600*second^-1; ub_EX_O2 = 1000 10^-3 mole 3600*second^-1; ub_EX_X = 1000 10^-3 mole 3600*second^-1; lb_fba_EX_Ac = -1000 10^-3 mole 3600*second^-1; lb_fba_EX_Glcxt = -10 10^-3 mole 3600*second^-1; lb_fba_EX_O2 = -15 10^-3 mole 3600*second^-1; lb_fba_EX_X = -1000 10^-3 mole 3600*second^-1; Vmax_EX_O2 = 15 10^-3 mole 3600*second^-1; Vmax_EX_Glcxt = 10 10^-3 mole 3600*second^-1; Km_EX_Glcxt (Km_vGlcxt) = 0.015 10^-3 mole litre^-1